RSPRY1 (Homo sapiens): relations recorded in Comparative Toxicogenomics Database
This database curates links between chemicals and genes. Its gene-to-gene pairs are inferred by rule, often only because both genes are linked to the same chemical, so the cited papers may not show a direct effect.

RSPRY1 has its state changed by ABCB1 [PMID 25728017, 28903495]; ALAD [PMID 16341691, 19515364, 20510440, 28903495, 30025905, 30081045]; ALDH2 [PMID 28212632, 28903495]; BACH1 [PMID 28903495, 36096218]; GCLM [PMID 25728017, 28903495]; GSTT1 [PMID 25728017, 28903495]; HECTD4 [PMID 28212632, 28903495]; MT2A [PMID 22005883, 28903495]; MYL2 [PMID 28212632, 28903495]; SLC11A2 [PMID 25483413, 28903495]; SLC4A7 [PMID 17687451, 28903495]; STIM1 [PMID 24953315, 28903495]; TRPC1 [PMID 24953315, 28903495]; VDR [PMID 19515364, 20692022, 23433214, 28903495].
RSPRY1 is affected by Cuprizon [PMID 34122009]; N(alpha)-methyl-L-tryptophan [PMID 31054353]; Resveratrol [PMID 23557933]; atrazine [PMID 22378314, 25929836, 31315571]; benzene [PMID 19162166]; benzo[a]pyrene [PMID 27901495]; clozapine [PMID 34122009]; doxorubicin [PMID 29803840]; lead(0) [PMID 28903495]; valproic acid [PMID 29154799].